Muc16, Msln mouse PMID:28287406
Organism: Mus musculus
Type: Gene Ontology causal activity model
Gene products: Msln, Muc16

Activities:
1. activity of Muc16 [PMID 28287406]
   is causally upstream of or within step 2 (connective tissue replacement involved in inflammatory response wound healing) [PMID 28287406]
2. connective tissue replacement involved in inflammatory response wound healing
   occurs in: liver [PMID 28287406]
3. activity of Muc16 [PMID 28287406]
   is causally upstream of or within liver development [PMID 28287406]
4. activity of Muc16 [PMID 28287406]
   is causally upstream of or within step 5 (response to wounding) [PMID 28287406]
5. response to wounding
   occurs in: bile duct [PMID 28287406]
6. activity of Msln [PMID 28287406]
   is causally upstream of or within step 7 (connective tissue replacement involved in inflammatory response wound healing) [PMID 28287406]
7. connective tissue replacement involved in inflammatory response wound healing
   occurs in: liver [PMID 28287406]
8. activity of Msln [PMID 28287406]
   is causally upstream of or within liver development [PMID 28287406]
9. activity of Msln [PMID 28287406]
   is causally upstream of or within step 10 (response to wounding) [PMID 28287406]
10. response to wounding
   occurs in: bile duct [PMID 28287406]
11. activity of Msln [PMID 28287406]
   is causally upstream of or within fibroblast activation [PMID 28287406]
12. activity of Msln [PMID 28287406]
   is causally upstream of or within fibroblast proliferation [PMID 28287406]
13. activity of Msln [PMID 28287406]
   is causally upstream of or within protein-containing complex assembly [PMID 28287406]